Ankrah2021 - Genome scale metabolic model of Drosophila gut microbe Acetobacter pomorum (BioModels MODEL2002040003): Alanine metabolism
Organism: Acetobacter pomorum
3 reactions and 4 genes.

1. Alanine racemase (ALAR), EC 5.1.1.1
   L-Alanine <=> D-Alanine  (cytoplasm)
   Genes: ApDm4_1372

2. D-Amino acid dehydrogenase (DAAD), EC 1.4.99.6
   D-Alanine + FAD + H2O => FADH2 + Ammonium + Pyruvate  (cytoplasm)
   Genes: ApDm4_1371 or ApDm4_2703

3. Alanine glyoxylate aminotransferase  irreversible (AGTi), EC 2.6.1.44
   L-Alanine + Glyoxylate => Glycine + Pyruvate  (cytoplasm)
   Genes: ApDm4_0528

Genes: ApDm4_1372, ApDm4_1371, ApDm4_2703, ApDm4_0528